Type: synthetic organic

Targets:
1. EPH receptor A2 [EPHA2] (inhibitor, inhibition; pKi 5.1; human; PMID 36792038)
2. Farnesoid X receptor [NR1H4] (agonist; pEC50 7.6; human)

Ligand: cilofexor